Automatic matches of the figure's words to Homo sapiens gene names (unchecked): ERN1, SH2D3A, NIN, ARF4

Caption: Schematic model linking the miR390/TAS3 module with the nodulation signaling pathway and their functions in the development of lateral root organs in M. truncatula. The miR390/TAS3 regulatory module, which leads to the production of tasiARFs, represses the expression of the auxin transcription factors ARF2/3/4 (; ). This module increases auxin signaling/response and promotes lateral root growth (; this work). Enhanced auxin sensitivity negatively affects rhizobial infection and nodulation (; this work). The miR390/TAS3 pathway also negatively regulates, by unknown mechanisms, the expression of NSP1 and NSP2, two genes strictly required for nodulation (; ). Activation of the miR390/TAS3 pathway negatively affects nodulation and rhizobial infection, either through the regulation of NSP1 and NSP2 and/or by an independent mechanism. The nodulation signaling pathway involves the perception of Nod factor (NF) and the activation of CCaMK, referred as DMI3 in M. truncatula (). DMI3 interacts with and activates IPD3 (; ), initiating a cascade of transcription factors that include NIN, NF-YA1/NF-YA2, NSP1/NSP2, and ERN1 (; ; ). ERN1 and NIN are direct targets of NSP1/NSP2 (). ERN1 is also a direct target of an NF-Y heterotrimeric complex that includes NF-YA1/NF-YA2 (). ERN1 and NIN are directly regulated by IPD3 (; ). Both ERN1 and NSP1/NSP2 bind to independent regions in the promoter of the ENOD11 gene, activating its expression (; ). NIN negatively regulates ENOD11 in the epidermis (). NF-YA1 is a target of miR169, whereas NSP2 is a target of miR171h (; ).
Paper: The MicroRNA390/TAS3 Pathway Mediates Symbiotic Nodulation and Lateral Root Growth. Karen Vanesa Hobecker, et al. Plant Physiol. 2017 Aug;174(4):2469-2486. PMC5543954, F10
Pathway figure: Schematic model linking the miR390/TAS3 module with the nodulation signaling pathway and their functions in the development of lateral root organs in M
